Relations of Homo sapiens MVD in PANTHER, through Pathway Commons
The pairs below are inferred automatically from reactions and complexes. Any citations are for those, not for the pair itself.

MVD catalyses a step that precedes the step catalysed by FDPS [PMID 7295734, 8188698, 8626466, 9741684, 10026212, 16684881 and 2 more].